# C1x-C2x:*-*:C1y+C1z-C5x+C2y; C1y-C5x:*-*:C1x+C1x+O1a-C1x+C2x+O5x; C1z-C2y:O2x-*:C1a+C1x+C1z-C1a+C2x+C1z; O2x-O1a:C1z-*:C1z-C1z
KEGG reaction class RC01620 (atom-type changes at the reaction centre, the different atoms and the matched atoms)

[Substrate-product pairs]
  Abscisate / Xanthoxic acid
  Xanthoxin / Abscisic aldehyde

[Reactions]
  Xanthoxin + NAD+ <=> Abscisic aldehyde + NADH + H+ (R06954)
  Xanthoxic acid <=> Abscisate (R06956)

[Pathways]
  Carotenoid biosynthesis (rn00906)
  Metabolic pathways (rn01100)
  Biosynthesis of secondary metabolites (rn01110)

[Orthologs]
  xanthoxin dehydrogenase [EC:1.1.1.288] (K09841)
